Receptor 4 (TLR4) general signalling transduction pathway
The Emerging Role of Curcumin in the Modulation of TLR-4 Signaling Pathway: Focus on Neuroprotective and Anti-Rheumatic Properties. Maria Antonietta Panaro, et al. Int J Mol Sci. 2020 Apr;21(7):2299. PMC7177421, F1

Receptor 4 (TLR4) general signalling transduction pathway. This figure was created with Biorender.com.

Candidate Homo sapiens genes, from OCR of the figure and alias matching: TLR4, CD14, MYD88, IRAK4, IRAK1, TRAF6, IRF7, IRF5
